Reactions with no subsystem in an unnamed organism (part 3 of 4)
Subsystem of iRhto1108C (BioModels MODEL2408140001), a genome-scale metabolic model of an unnamed organism. It holds 582 reactions and 267 genes.

- H+ + NADPH + (2E)-Hexadecenoyl-ACP → NADP(+) + hexadecanoyl-ACP in the cytoplasm. enoyl-ACP reductase (n-C16:0) (EC 1.3.1.10), encoded by FAS1 [rt0302].
- H2O + hexadec-2-enoyl-CoA ⇌ (S)-3-hydroxypalmitoyl-CoA in the mitochondrion. 3-hydroxyacyl-CoA dehydratase (n-C16:0), encoded by ECHm_rt [rt6437].
- (S)-3-hydroxypalmitoyl-CoA + NAD → 3-oxopalmitoyl-CoA + H+ + NADH in the mitochondrion. 3-hydroxyacyl-CoA dehydrogenase (3-oxohexadecanoyl-CoA), encoded by HACDm_rt [rt2835].
- 3-oxopalmitoyl-CoA + coenzyme A → acetyl-CoA + myristoyl-CoA in the mitochondrion. acetyl-CoA C-acyltransferase (myristoyl-CoA), encoded by rt0517.
- H2O + Mannan ⇌ D-mannose in the cytoplasm. mannan hydrolase, encoded by rt2404.
- H+ + NADPH + Trans-Dodec-2-enoyl-[acyl-carrier protein] → Dodecanoyl-ACP + NADP(+) in the cytoplasm. enoyl-ACP reductase (n-C12:0) (EC 2.3.1.86), encoded by FAS1 [rt0302].
- carbon dioxide + 3-isovaleryl-CoA + NADH → 4-methyl-2-oxopentanoate + coenzyme A + NAD in the mitochondrion. 4-methyl-2-oxopentanoate reductase (CoA-forming), encoded by rt4198 and rt7068 and KGD2,LAT1 [rt2815] and LPD1 [rt1672]. KEGG R01651.
- H2O + trans-hex-2-enoyl-CoA ⇌ (R)-3-hydroxyhexanoyl-CoA in the mitochondrion. 3-hydroxyacyl-CoA dehydratase (n-C6:0), encoded by ECHm_rt [rt6437].
- (R)-3-hydroxyhexanoyl-CoA + NAD → 3-oxohexanoyl-CoA + H+ + NADH in the mitochondrion. 3-hydroxyacyl-CoA dehydrogenase (3-oxohexanoyl-CoA), encoded by HACDm_rt [rt2835].
- 3-oxohexanoyl-CoA + coenzyme A → acetyl-CoA + butanoyl-CoA in the mitochondrion. acetyl-CoA C-acyltransferase (butanoyl-CoA), encoded by rt0517.
- Cyanate + H2O ⇌ Carbamate in the cytoplasm. carbamate hydro-lyase, encoded by rt2726. KEGG R07315.
- ATP + citrate + coenzyme A → acetyl-CoA + ADP + oxaloacetate + phosphate in the cytoplasm. ATP citrate lyase (EC 2.3.3.8), encoded by rt1358.
- acetyl-CoA + (R)-carnitine → O-acetylcarnitine + coenzyme A in the cytoplasm. carnitine O-acetyltransferase (EC 2.3.1.7), encoded by YAT1 [rt5212].
- acetyl-CoA + spermine → N(1)-acetylspermine + coenzyme A + H+ in the cytoplasm. diamine transaminase (EC 2.3.1.57), encoded by PAA1 [rt1145]. KEGG R03910.
- N(1)-acetylspermine + H2O + oxygen → N(1)-acetylspermidine + 3-aminopropanal + hydrogen peroxide in the cytoplasm. poylamine oxidase (EC 1.5.3.11), encoded by FMS1 [rt7571].
- N(1)-acetylspermidine + H2O + oxygen → 3-aminopropanal + N-acetylputrescine + hydrogen peroxide in the cytoplasm. polyamine oxidase (EC 1.5.3.11), encoded by FMS1 [rt7571].
- acetyl-CoA + spermidine → N(1)-acetylspermidine + coenzyme A + H+ in the cytoplasm. spermidine acetyltransferase (EC 2.3.1.57), no gene assigned. KEGG R03910.
- ethyl acetate + H2O → acetate + ethanol + H+ in the mitochondrion. Acetylesterase (acetoacetate) (EC 3.1.1.6), encoded by rt1634 or rt6091. KEGG R00628.
- 2-deoxy-D-gluconate + NAD ⇌ 2-dehydro-3-deoxy-D-gluconate + H+ + NADH in the cytoplasm. 2-deoxy-D-gluconate 3-dehydrogenase (EC 1.1.1.125), encoded by rt2544. KEGG R04049.
- (GlcNAc)1 (PP-Dol)1 + UDP-N-acetyl-alpha-D-glucosamine → (GlcNAc)2 (PP-Dol)1 + H+ + UDP in the cytoplasm. N-glycan synthesis, step 2 (ALG13, ALG14) (EC 2.4.1.141), encoded by ALG13 [rt4980] or (ALG13 [rt4980] and ALG14 [rt5802]). KEGG R04494.
- H+ + NADPH + oxygen + L-ornithine → N5-hydroxy-L-ornithine + H2O + NADP(+) in the cytoplasm. L-ornithine N5-monooxygenase (EC 1.14.13.196), encoded by rt2880. KEGG R10789.
- D-alanine + H2O + oxygen → hydrogen peroxide + ammonium + pyruvate in the peroxisome. D-amino acid oxidase (D-alanine) (EC 1.4.3.3), encoded by rt3508 or rt7081 or rt7626. KEGG R05861.
- trans-cinnamate + H+ ⇌ carbon dioxide + styrene in the cytoplasm. phenacrylate decarboxylase (trans-cinnamate) (EC 4.1.1.102), encoded by rt4099. KEGG R11070.
- ferulate + H+ ⇌ 4-vinylguaiacol + carbon dioxide in the cytoplasm. phenacrylate decarboxylase (ferulate) (EC 4.1.1.102), encoded by rt4099. KEGG R11071.
- H+ + cis,cis-muconate ⇌ (+)-muconolactone in the cytoplasm. muconate cycloisomerase (EC 5.5.1.1), encoded by rt5684. KEGG R03959.
- H+ + cis,cis-muconate ⇌ (+)-muconolactone in the extracellular. muconate cycloisomerase (EC 5.5.1.1), encoded by rt4254. KEGG R03959.
- 2 Catechol + oxygen → 2 1,2-benzoquinone + 2 H2O in the extracellular. catechol oxidase (EC 1.10.3.1), encoded by FET5 [rt4763] or rt4767. KEGG R00058.
- 2-deoxy-D-glucose-6-phosphate + H2O → 2-deoxy-D-glucose + H+ + phosphate in the cytoplasm. 2-deoxyglucose 6-phosphate phosphatase (EC 3.1.3.68), encoded by DOG1,GPP1 [rt5045] or DOG1 [rt0208]. KEGG R02587.
- D-fructose 1-phosphate + H2O → D-fructose + phosphate in the cytoplasm. D-fructose 1-phosphate phosphatase (EC 3.1.3.68), encoded by DOG1,GPP1 [rt5045] or DOG1 [rt0208]. KEGG R08548.
- arachidonate + H+ + NADPH + 2 oxygen → H2O + NADP(+) + prostaglandin H2 in the peroxisome. prostaglandin synthase (EC 1.14.99.1), encoded by rt5040. KEGG R01599.
- aryl sulfate + H2O → H+ + Phenol + sulphate in the cytoplasm. arylsulfate sulfohydrolase (EC 3.1.6.1), encoded by rt6899 or rt6915. KEGG R01243.
- (R)-mandelate + NAD ⇌ H+ + NADH + phenylglyoxylate in the peroxisome. (R)-mandelate dehydrogenase (EC 1.1.1.379), encoded by rt5416. KEGG R03790.
- D-galactose + oxygen → D-galacto-Hexodialdose + hydrogen peroxide in the extracellular. Galactose oxidase (EC 1.1.3.9), encoded by rt0174. KEGG R01099.
- benzoate + H+ + NADPH + oxygen → 4-hydroxybenzoate + H2O + NADP(+) in the endoplasmic reticulum. benzoate,NADPH:oxygen oxidoreductase, encoded by DIT2,ERG5 [rt1936].
- D-arabinono-1,4-lactone + oxygen → dehydro-D-arabinono-1,4-lactone + hydrogen peroxide in the peroxisome. D-arabinono-1,4-lactone oxidase (EC 1.1.3.37), encoded by rt2122.
- 3-Oxooctanoyl-[acyl-carrier protein] + H+ + NADPH → (R)-3-Hydroxyoctanoyl-[acyl-carrier protein] + NADP(+) in the mitochondrion. 3-oxoacyl-ACP reductase (n-C8:0) (EC 1.1.1.100, 2.3.1.-, 2.3.1.85), encoded by ARD1 [rt1622].
- (R)-3-Hydroxyoctanoyl-[acyl-carrier protein] ⇌ H2O + trans-oct-2-enoyl-ACP in the mitochondrion. 3-hydroxyacyl-thioester dehydratase (trans-oct-2-enoyl-ACP) (EC 4.2.1.-), encoded by AYR1_rt [rt7207].
- 3-Oxohexanoyl-ACP + H+ + NADPH → 3-hydroxyhexanoyl-ACP + NADP(+) in the mitochondrion. 3-oxoacyl-ACP reductase (n-C6:0) (EC 1.1.1.100, 2.3.1.-, 2.3.1.85), encoded by ARD1 [rt1622].
- 3-hydroxyhexanoyl-ACP ⇌ H2O + trans-hex-2-enoyl-ACP in the mitochondrion. 3-hydroxyacyl-thioester dehydratase (trans-hex-2-enoyl-ACP) (EC 4.2.1.-), encoded by AYR1_rt [rt7207].
- acetoacetyl-ACP + H+ + NADPH → 3-hydroxybutanoyl-ACP + NADP(+) in the mitochondrion. 3-oxoacyl-ACP reductase (n-C4:0) (EC 1.1.1.100), encoded by ARD1 [rt1622].
- 3-hydroxybutanoyl-ACP ⇌ trans-but-2-enoyl-ACP + H2O in the mitochondrion. 3-hydroxyacyl-thioester dehydratase (trans-but-2-enoyl-ACP) (EC 4.2.1.-), encoded by AYR1_rt [rt7207].
- Acetylcholine + H2O → acetate + choline + H+ in the extracellular. Acetylcholine acetylhydrolase, encoded by rt1203.
- 2 S-adenosyl-L-methionine + L-cysteine + dethiobiotin + 2 reduced ferredoxin → L-alanine + biotin + 2 5'-Deoxyadenosine + 2 oxidized ferredoxin + 2 L-methionine in the mitochondrion. biotin synthase, encoded by BIO2 [rt7540].
- H2O + palmitoleoyl-CoA → coenzyme A + H+ + palmitoleate in the cytoplasm. acyl-CoA thioesterase (n-16:1) (EC 3.1.2.2), encoded by rt4680 or rt0088.
- H2O + oleoyl-CoA → coenzyme A + H+ + oleate in the cytoplasm. acyl-CoA thioesterase (n-18:1) (EC 3.1.2.2), encoded by rt4680 or rt0088.
- arachidate + ATP + coenzyme A → AMP + icosanoyl-CoA + diphosphate in the peroxisome. fatty-acid--CoA ligase (arachidate), encoded by FAA5_rt [rt7761].
- 4 H+ + icosanoyl-CoA + oxygen → hydrogen peroxide + trans-icos-2-enoyl-CoA in the peroxisome. acyl-CoA oxidase (icosanoyl-CoA) (EC 1.3.3.6), encoded by POX1 [rt1332] or POX2_rt [rt4374] or POX3_rt [rt4384].
- H2O + trans-icos-2-enoyl-CoA → (R)-3-hydroxyicosanoyl-CoA + 4 H+ in the peroxisome. 2-enoyl-CoA hydratase (3-hydroxyicosanoyl-CoA) (EC 4.2.1.119), encoded by FOX2 [rt2994] or ECHx_rt [rt8147]. KEGG R09698.
- (R)-3-hydroxyicosanoyl-CoA + NAD → 3-oxoicosanoyl-CoA + H+ + NADH in the peroxisome. 3-hydroxyacyl-CoA dehydrogenase (3-oxoicosanoyl-CoA) (EC 1.1.1.n12), encoded by FOX2 [rt2994] or HACDx_rt [rt7916].
- 3-oxoicosanoyl-CoA + coenzyme A → acetyl-CoA + stearoyl-CoA in the peroxisome. acetyl-CoA C-acyltransferase (stearoyl-CoA) (EC 2.3.1.16), encoded by POT1 [rt5445] or POTx2_rt [rt6860] or POTx3_rt [rt0697].
- ATP + coenzyme A + docosanoate → AMP + docosanoyl-CoA + diphosphate in the peroxisome. fatty-acid--CoA ligase (behenate), encoded by FAA5_rt [rt7761].
- docosanoyl-CoA + oxygen → trans-docos-2-enoyl-CoA + hydrogen peroxide in the peroxisome. acyl-CoA oxidase (docosanoyl-CoA) (EC 1.3.3.6), encoded by POX1 [rt1332] or POX2_rt [rt4374] or POX3_rt [rt4384].
- trans-docos-2-enoyl-CoA + H2O → (R)-3-hydroxydocosanoyl-CoA in the peroxisome. 2-enoyl-CoA hydratase (3-hydroxydocosanoyl-CoA) (EC 4.2.1.119), encoded by FOX2 [rt2994] or ECHx_rt [rt8147]. KEGG R09698.
- (R)-3-hydroxydocosanoyl-CoA + NAD → 3-oxodocosanoyl-CoA + H+ + NADH in the peroxisome. 3-hydroxyacyl-CoA dehydrogenase (3-oxodocosanoyl-CoA) (EC 1.1.1.n12), encoded by FOX2 [rt2994] or HACDx_rt [rt7916].
- 3-oxodocosanoyl-CoA + coenzyme A → acetyl-CoA + icosanoyl-CoA in the peroxisome. acetyl-CoA C-acyltransferase (icosanoyl-CoA) (EC 2.3.1.16), encoded by POT1 [rt5445] or POTx2_rt [rt6860] or POTx3_rt [rt0697].
- ATP + coenzyme A + tetracosanoate → AMP + diphosphate + tetracosanoyl-CoA in the peroxisome. fatty-acid--CoA ligase (lignoceric acid), encoded by FAA5_rt [rt7761].
- oxygen + tetracosanoyl-CoA → hydrogen peroxide + trans-tetracos-2-enoyl-CoA in the peroxisome. acyl-CoA oxidase (tetracosanoyl-CoA) (EC 1.3.3.6), encoded by POX1 [rt1332] or POX2_rt [rt4374] or POX3_rt [rt4384].
- H2O + 4 H+ + trans-tetracos-2-enoyl-CoA → (R)-3-hydroxytetracosanoyl-CoA in the peroxisome. 2-enoyl-CoA hydratase (3-hydroxytetracosanoyl-CoA) (EC 4.2.1.119), encoded by FOX2 [rt2994] or ECHx_rt [rt8147]. KEGG R09698.
- (R)-3-hydroxytetracosanoyl-CoA + NAD → 3-oxotetracosanoyl-CoA + 5 H+ + NADH in the peroxisome. 3-hydroxyacyl-CoA dehydrogenase (3-oxotetracosanoyl-CoA) (EC 1.1.1.n12), encoded by FOX2 [rt2994] or HACDx_rt [rt7916].
- 3-oxotetracosanoyl-CoA + coenzyme A → acetyl-CoA + docosanoyl-CoA in the peroxisome. acetyl-CoA C-acyltransferase (docosanoyl-CoA) (EC 2.3.1.16), encoded by POT1 [rt5445] or POTx2_rt [rt6860] or POTx3_rt [rt0697].
- ATP + coenzyme A + 4 H+ + cerotic acid → AMP + hexacosanoyl-CoA + diphosphate in the peroxisome. fatty-acid--CoA ligase (cerotic acid), encoded by FAA5_rt [rt7761].
- hexacosanoyl-CoA + oxygen → hydrogen peroxide + 3 H+ + trans-hexacos-2-enoyl-CoA in the peroxisome. acyl-CoA oxidase (hexacosanoyl-CoA) (EC 1.3.3.6), encoded by POX1 [rt1332] or POX2_rt [rt4374] or POX3_rt [rt4384].
- H2O + trans-hexacos-2-enoyl-CoA → (S)-3-hydroxyhexacosanoyl-CoA + H+ in the peroxisome. 2-enoyl-CoA hydratase (3-hydroxyhexacosanoyl-CoA) (EC 4.2.1.119), encoded by FOX2 [rt2994] or ECHx_rt [rt8147]. KEGG R09698.
- (S)-3-hydroxyhexacosanoyl-CoA + NAD → 3-oxohexacosanoyl-CoA + H+ + NADH in the peroxisome. 3-hydroxyacyl-CoA dehydrogenase (3-oxohexacosanoyl-CoA) (EC 1.1.1.n12), encoded by FOX2 [rt2994] or HACDx_rt [rt7916].
- 3-oxohexacosanoyl-CoA + coenzyme A → acetyl-CoA + tetracosanoyl-CoA in the peroxisome. acetyl-CoA C-acyltransferase (tetracosanoyl-CoA) (EC 2.3.1.16), encoded by POT1 [rt5445] or POTx2_rt [rt6860] or POTx3_rt [rt0697].
- Fumarylacetoacetate + H2O → Acetoacetate + fumarate + H+ in the mitochondrion. fumarylacetoacetate hydrolase, encoded by rt7624 or rt3874 or FMP41 [rt7056].
- H2O + zymosteryl palmitoleate → H+ + palmitoleate + zymosterol in the endoplasmic reticulum membrane. zymosteryl ester hydrolase (16:1), encoded by rt6249.
- ATP + coenzyme A + palmitoleate → AMP + palmitoleoyl-CoA + diphosphate in the endoplasmic reticulum membrane. fatty-acid--CoA ligase (n-C16:1) (EC 6.2.1.3), encoded by FAA1 [rt2799]. KEGG R00390.
- H2O + zymosteryl oleate → H+ + oleate + zymosterol in the endoplasmic reticulum membrane. zymosteryl ester hydrolase (18:1), encoded by rt6249.
- ATP + coenzyme A + oleate → AMP + oleoyl-CoA + diphosphate in the endoplasmic reticulum membrane. fatty-acid--CoA ligase (n-C18:1) (EC 6.2.1.3), encoded by FAA1 [rt2799]. KEGG R00390.
- 0.01875 docosanoate + 0.1694 palmitate + 0.355664 linoleate + 0.087612 alpha-linolenate + 0.112806 stearate + 0.207129 oleate + 0.048639 tetracosanoate ⇌ Fatty acid (from lipid) in the endoplasmic reticulum membrane. Composition of fatty acid (from lipid), no gene assigned.
- (GlcN)1 (Ino(acyl)-P)1 (Man)4 (EtN)1 (P)1 + Phosphatidylethanolamine → (GlcN)1 (Ino(acyl)-P)1 (Man)4 (EtN)2 (P)2 + Diacylglycerol in the endoplasmic reticulum. GPI bionsynthesis, step 9A (EC 2.7.-.-), encoded by GPI13 [rt4069]. KEGG R05923.
- arachidate + ATP + coenzyme A → AMP + icosanoyl-CoA + diphosphate in the endoplasmic reticulum membrane. fatty-acid--CoA ligase (arachidate), encoded by FAT1 [rt1544].
- arachidate + ATP + coenzyme A → AMP + icosanoyl-CoA + diphosphate in the lipid particle. fatty-acid--CoA ligase (arachidate), encoded by FAT1 [rt1544].
- 3-oxohexacosanoyl-CoA + coenzyme A → acetyl-CoA + tetracosanoyl-CoA in the mitochondrion. acetyl-CoA C-acyltransferase (tetracosanoyl-CoA), encoded by rt0517.
- 0.01875 docosanoyl-CoA + 0.355664 linoleoyl-CoA + 0.087612 alpha-linolenoyl-CoA + 0.207129 oleoyl-CoA + 0.1694 palmitoyl-CoA + 0.112806 stearoyl-CoA + 0.048639 tetracosanoyl-CoA ⇌ Acyl-CoA in the mitochondrion. Composition of acyl-CoA, no gene assigned.
- 3-oxoicosanoyl-CoA + coenzyme A → acetyl-CoA + stearoyl-CoA in the mitochondrion. acetyl-CoA C-acyltransferase (stearoyl-CoA), encoded by rt0517.
- 3-oxodocosanoyl-CoA + coenzyme A → acetyl-CoA + icosanoyl-CoA in the mitochondrion. acetyl-CoA C-acyltransferase (icosanoyl-CoA), encoded by rt0517.
- 3-oxotetracosanoyl-CoA + coenzyme A → acetyl-CoA + docosanoyl-CoA in the mitochondrion. acetyl-CoA C-acyltransferase (docosanoyl-CoA), encoded by rt0517.
- H2O + trans-octadec-2-enoyl-CoA → 3-hydroxyoctadecanoyl-CoA in the mitochondrion. 2-enoyl-CoA hydratase (3-hydroxyoctadecanoyl-CoA), encoded by ECHm_rt [rt6437].
- 3-hydroxyoctadecanoyl-CoA + NAD → 3-oxooctadecanoyl-CoA + NADH in the mitochondrion. 3-hydroxyacyl-CoA dehydrogenase (3-oxooctadecanoyl-CoA), encoded by HACDm_rt [rt2835].
- 3-oxooctadecanoyl-CoA + coenzyme A → acetyl-CoA + H+ + palmitoyl-CoA in the mitochondrion. acetyl-CoA C-acyltransferase (palmitoyl-CoA), encoded by rt0517.
- H2O + trans-2,cis-9-hexadecadienoyl-CoA → (R)-3-hydroxy-cis-hexadec-9-enoyl-CoA in the mitochondrion. 2-enoyl-CoA hydratase (3-hydroxy-cis-hexadec-9-enoyl-CoA), encoded by ECHm_rt [rt6437].
- (R)-3-hydroxy-cis-hexadec-9-enoyl-CoA + NAD → 3-oxo-cis-hexadec-9-enoyl-CoA + H+ + NADH in the mitochondrion. 3-hydroxyacyl-CoA dehydrogenase (3-oxo-cis-hexadec-9-enoyl-CoA), encoded by HACDm_rt [rt2835].
- 3-oxo-cis-hexadec-9-enoyl-CoA + coenzyme A → acetyl-CoA + cis-tetradec-7-enoyl-CoA in the mitochondrion. acetyl-CoA C-acyltransferase (cis-tetradec-7-enoyl-CoA), encoded by rt0517.
- H2O + trans-2,cis-7-tetradecadienoyl-CoA → (R)-3-hydroxy-cis-tetradec-7-enoyl-CoA in the mitochondrion. 2-enoyl-CoA hydratase (3-hydroxy-cis-tetradec-7-enoyl-CoA), encoded by ECHm_rt [rt6437].
- (R)-3-hydroxy-cis-tetradec-7-enoyl-CoA + H+ + NAD → 3-oxo-cis-tetradec-7-enoyl-CoA + NADH in the mitochondrion. 3-hydroxyacyl-CoA dehydrogenase (3-oxo-cis-tetradec-7-enoyl-CoA), encoded by HACDm_rt [rt2835].
- 3-oxo-cis-tetradec-7-enoyl-CoA + coenzyme A → acetyl-CoA + cis-dodec-5-enoyl-CoA in the mitochondrion. acetyl-CoA C-acyltransferase (cis-dodec-5-enoyl-CoA), encoded by rt0517.
- trans-2,cis-5-dodecadienoyl-CoA + H2O → (R)-3-hydroxy-cis-dodec-5-enoyl-CoA in the mitochondrion. 2-enoyl-CoA hydratase (3-hydroxy-cis-dodec-5-enoyl-CoA), encoded by ECHm_rt [rt6437].
- (R)-3-hydroxy-cis-dodec-5-enoyl-CoA + NAD → 3-oxo-cis-dodec-5-enoyl-CoA + NADH in the mitochondrion. 3-hydroxyacyl-CoA dehydrogenase (3-oxo-cis-dodec-5-enoyl-CoA), encoded by HACDm_rt [rt2835].
- 3-oxo-cis-dodec-5-enoyl-CoA + coenzyme A → acetyl-CoA + cis-dec-3-enoyl-CoA in the mitochondrion. acetyl-CoA C-acyltransferase (cis-dec-3-enoyl-CoA), encoded by rt0517.
- H2O + trans-2,cis-9-octadecadienoyl-CoA → (R)-3-hydroxy-cis-octadec-9-enoyl-CoA in the mitochondrion. 2-enoyl-CoA hydratase (3-hydroxy-cis-octadec-9-enoyl-CoA), encoded by ECHm_rt [rt6437].
- (R)-3-hydroxy-cis-octadec-9-enoyl-CoA + NAD → 3-oxo-cis-octadec-9-enoyl-CoA + NADH in the mitochondrion. 3-hydroxyacyl-CoA dehydrogenase (3-oxo-cis-octadec-9-enoyl-CoA), encoded by HACDm_rt [rt2835].
- 3-oxo-cis-octadec-9-enoyl-CoA + coenzyme A + H+ → acetyl-CoA + cis-hexadec-7-enoyl-CoA in the mitochondrion. acetyl-CoA C-acyltransferase (cis-hexadec-7-enoyl-CoA), encoded by rt0517.
- H2O + trans-2,cis-7-hexadecadienoyl-CoA → (R)-3-hydroxy-cis-hexadec-7-enoyl-CoA in the mitochondrion. 2-enoyl-CoA hydratase (3-hydroxy-cis-hexadec-7-enoyl-CoA), encoded by ECHm_rt [rt6437].
- (R)-3-hydroxy-cis-hexadec-7-enoyl-CoA + NAD → 3-oxo-cis-hexadec-7-enoyl-CoA + NADH in the mitochondrion. 3-hydroxyacyl-CoA dehydrogenase (3-oxo-cis-hexadec-7-enoyl-CoA), encoded by HACDm_rt [rt2835].
- 3-oxo-cis-hexadec-7-enoyl-CoA + coenzyme A → acetyl-CoA + cis-tetradec-5-enoyl-CoA in the mitochondrion. acetyl-CoA C-acyltransferase (cis-tetradec-5-enoyl-CoA), encoded by rt0517.
- H2O + trans-2,cis-5-tetradecadienoyl-CoA → (R)-3-hydroxy-cis-tetradec-5-enoyl-CoA in the mitochondrion. 2-enoyl-CoA hydratase (3-hydroxy-cis-tetradec-5-enoyl-CoA), encoded by ECHm_rt [rt6437].
- (R)-3-hydroxy-cis-tetradec-5-enoyl-CoA + NAD → 3-oxo-cis-tetradec-5-enoyl-CoA + NADH in the mitochondrion. 3-hydroxyacyl-CoA dehydrogenase (3-oxo-cis-tetradec-5-enoyl-CoA), encoded by HACDm_rt [rt2835].
- 3-oxo-cis-tetradec-5-enoyl-CoA + coenzyme A → acetyl-CoA + cis-dodec-3-enoyl-CoA in the mitochondrion. acetyl-CoA C-acyltransferase (cis-dodec-3-enoyl-CoA), encoded by rt0517.
- ethyl acetate + H2O → acetate + ethanol + H+ in the peroxisome. Acetylesterase (acetoacetate), encoded by rt2393 and rt0018.
- 2 reduced ferredoxin + 2 H+ + oxygen + Zeaxanthin → Antheraxanthin + 2 oxidized ferredoxin + H2O in the cytoplasm. zeaxanthin epoxidase, step 1, encoded by rt3591 or rt3595 or rt0235.
- Antheraxanthin + 2 reduced ferredoxin + 2 H+ + oxygen → 2 oxidized ferredoxin + H2O + Violaxanthin in the cytoplasm. zeaxanthin epoxidase, step 2, encoded by rt3591 or rt3595 or rt0235.
- sphinganine + tetracosanoyl-CoA → ceramide-1 (C24) + coenzyme A + H+ in the endoplasmic reticulum. ceramide-1 synthase (24C) (EC 2.3.1.24), encoded by CERS1_rt [rt3023] or CERS2_rt [rt6800].
- ceramide-1 (C24) + H+ + NADPH + oxygen → ceramide-2 (C24) + H2O + NADP(+) in the endoplasmic reticulum. ceramide-1 hydroxylase (24C) (EC 1.-.-.-), encoded by SUR2 [rt6946].
- ceramide-2 (C24) + H+ + NADPH + oxygen → ceramide-3 (C24) + H2O + NADP(+) in the endoplasmic reticulum. ceramide-3 synthase (24C) (EC 1.-.-.-), encoded by SCS7 [rt1296].
- ceramide-3 (C24) + H+ + NADPH + oxygen → ceramide-4 (C24) + H2O + NADP(+) in the endoplasmic reticulum. ceramide-4 synthase (24C) (EC 1.-.-.-), encoded by SCS7 [rt1296].
- ceramide-1 (C24) + H+ + NADPH + oxygen → ceramide-2' (C24) + H2O + NADP(+) in the endoplasmic reticulum. ceramide-1 hydroxylase (24C) (EC 1.-.-.-), encoded by SCS7 [rt1296].
- hydrogen peroxide + TRX1 → 2 H2O + TRX1 disulphide in the mitochondrion. hydrogen peroxide reductase (thioredoxin) (EC 1.11.1.15), encoded by TRX3,TRX1 [rt0553].
- (Man)1 (Ser/Thr)1 + GDP-alpha-D-mannose → GDP + H+ + O-Glycan intermediate 2 ((Man)2 (Ser/Thr)1) in the Golgi. O-Glycan biosynthesis, step 2, encoded by KTR1 [rt2093] or rt7295 or KRE2 [rt7201] or rt1384.
- GDP-alpha-D-mannose + O-Glycan intermediate 2 ((Man)2 (Ser/Thr)1) → GDP + H+ + O-Glycan intermediate 3 in the Golgi. O-Glycan biosynthesis, step 3, encoded by KTR1 [rt2093] or rt7295 or KRE2 [rt7201] or rt1384.
- GDP-alpha-D-mannose + O-Glycan intermediate 3 → GDP + H+ + O-Glycan intermediate 4 in the Golgi. O-Glycan biosynthesis, step 4, encoded by MNT3 [rt4112] or MNN5 [rt3226].
- GDP-alpha-D-mannose + O-Glycan intermediate 4 → GDP + H+ + O-Glycan of S. cerevisiae in the Golgi. O-Glycan biosynthesis, step 5, encoded by MNT3 [rt4112] or MNN5 [rt3226].
- H2O + Triacylglycerol → Diacylglycerol + Fatty acid (from lipid) + H+ in the lipid particle. TAG lipase (EC 3.1.1.3), encoded by TGL5 [rt1378]. KEGG R01369.
- H2O + Triacylglycerol → Diacylglycerol + Fatty acid (from lipid) + H+ in the mitochondrion. TAG lipase (EC 3.1.1.3), encoded by TGL2 [rt5949] or ATG15 [rt0632]. KEGG R01369.
- 0.01875 docosanoate + 0.1694 palmitate + 0.355664 linoleate + 0.087612 alpha-linolenate + 0.112806 stearate + 0.207129 oleate + 0.048639 tetracosanoate ⇌ Fatty acid (from lipid) in the mitochondrion. Composition of fatty acid (from lipid), no gene assigned.
- 1,2-Diacylglycerol 3-diphosphate + H2O → H+ + Phosphatidate + phosphate in the vacuolar membrane. DGPP phosphatase (EC 3.1.3.81), encoded by DPP1 [rt4719]. KEGG R09644.
- 1-Acyl-sn-glycerol 3-phosphate + H2O → 1-Monoacylglycerol + phosphate in the vacuolar membrane. LysoPA phosphatase (EC 3.1.3.2), encoded by DPP1 [rt4719]. KEGG R11527.
- Diacylglycerol + Phosphatidylethanolamine ⇌ 1-Acyl-sn-glycero-3-phosphoethanolamine + Triacylglycerol in the endoplasmic reticulum membrane. Phospholipid:diacylglycerol acyltransferase (PE) (EC 2.3.1.158), encoded by LRO1 [rt8109].
- Diacylglycerol + Phosphatidylcholine ⇌ 1-Acyl-sn-glycero-3-phosphocholine + Triacylglycerol in the endoplasmic reticulum membrane. Phospholipid:diacylglycerol acyltransferase (PC) (EC 2.3.1.158), encoded by LRO1 [rt8109].
- H2O + Inositol-P-ceramide → Ceramide + H+ + 1D-myo-inositol 3-phosphate in the endoplasmic reticulum. Phospholipase C (IPC) (EC 3.1.4.-), encoded by ISC1 [rt7489].
- H2O + Mannosylinositol phosphorylceramide → Ceramide + H+ + mannose-1D-myo-inositol 1-phosphate in the endoplasmic reticulum. Phospholipase C (MIPC) (EC 3.1.4.-), encoded by ISC1 [rt7489].
- H2O + Inositol phosphomannosylinositol phosphoceramide → Ceramide + H+ + mannose-(1D-myo-inositol 1-phosphate)2 in the mitochondrion. Phospholipase C (MIP2C) (EC 3.1.4.-), encoded by ISC1 [rt7489].
- 0.25 ceramide-1 (C24) + 0.25 ceramide-1 (C26) + 0.25 ceramide-2 (C24) + 0.25 ceramide-2 (C26) ⇌ Ceramide in the mitochondrion. Composition of ceramide, no gene assigned.
- H2O + Inositol-P-ceramide → Ceramide + H+ + 1D-myo-inositol 3-phosphate in the mitochondrion. Phospholipase C (IPC) (EC 3.1.4.-), encoded by ISC1 [rt7489].
- H2O + Mannosylinositol phosphorylceramide → Ceramide + H+ + mannose-1D-myo-inositol 1-phosphate in the mitochondrion. Phospholipase C (MIPC) (EC 3.1.4.-), encoded by ISC1 [rt7489].
- H2O + 1-Phosphatidyl-1D-myo-inositol 4-phosphate → 1-Phosphatidyl-1D-myo-inositol + phosphate in the cell envelope. PI-4-P phosphatase (EC 3.1.3.-), encoded by INP52 [rt7049] or INP53 [rt7001]. KEGG R11680.
- H2O + 1-Phosphatidyl-1D-myo-inositol 4-phosphate → 1-Phosphatidyl-1D-myo-inositol + phosphate in the cytoplasm. PI-4-P phosphatase (EC 3.1.3.-), encoded by INP52 [rt7049] or INP53 [rt7001]. KEGG R11680.
- H2O + 1-Phosphatidyl-1D-myo-inositol 4-phosphate → 1-Phosphatidyl-1D-myo-inositol + phosphate in the endoplasmic reticulum membrane. PI-4-P phosphatase (EC 3.1.3.-), encoded by SAC1 [rt3013]. KEGG R11680.
- H2O + 1-Phosphatidyl-1D-myo-inositol 4-phosphate → 1-Phosphatidyl-1D-myo-inositol + phosphate in the Golgi membrane. PI-4-P phosphatase (EC 3.1.3.-), encoded by SAC1 [rt3013]. KEGG R11680.
- H2O + 1-Phosphatidyl-1D-myo-inositol 3,5-bisphosphate → 1-Phosphatidyl-1D-myo-inositol 3-phosphate + phosphate in the cell envelope. PI-3,5-P phosphatase (EC 3.1.3.-), encoded by INP52 [rt7049] or INP53 [rt7001]. KEGG R12124.
- H2O + 1-Phosphatidyl-1D-myo-inositol 3,5-bisphosphate → 1-Phosphatidyl-1D-myo-inositol 3-phosphate + phosphate in the cytoplasm. PI-3,5-P phosphatase (EC 3.1.3.-), encoded by INP52 [rt7049] or INP53 [rt7001]. KEGG R12124.
- H2O + 1-Phosphatidyl-1D-myo-inositol 3,5-bisphosphate → 1-Phosphatidyl-1D-myo-inositol 3-phosphate + phosphate in the vacuolar membrane. PI-3,5-P phosphatase (EC 3.1.3.-), encoded by VAC14 [rt5535] and FIG4 [rt8251]. KEGG R12124.
- GDP-alpha-D-mannose + Inositol-P-ceramide → GDP + H+ + Mannosylinositol phosphorylceramide in the Golgi. MIPC synthase (EC 2.-.-.-, 2.4.-.-), encoded by SUR1 [rt8085].
- 0.25 ceramide-1 (C24) + 0.25 ceramide-1 (C26) + 0.25 ceramide-2 (C24) + 0.25 ceramide-2 (C26) ⇌ Ceramide in the Golgi. Composition of ceramide, no gene assigned.
- 0.01875 docosanoyl-CoA + 0.355664 linoleoyl-CoA + 0.087612 alpha-linolenoyl-CoA + 0.207129 oleoyl-CoA + 0.1694 palmitoyl-CoA + 0.112806 stearoyl-CoA + 0.048639 tetracosanoyl-CoA ⇌ Acyl-CoA in the endoplasmic reticulum. Composition of acyl-CoA, no gene assigned.
- 0.01875 docosanoate + 0.1694 palmitate + 0.355664 linoleate + 0.087612 alpha-linolenate + 0.112806 stearate + 0.207129 oleate + 0.048639 tetracosanoate ⇌ Fatty acid (from lipid) in the mitochondrial membrane. Composition of fatty acid (from lipid), no gene assigned.
- ATP + coenzyme A + linoleate → AMP + linoleoyl-CoA + diphosphate in the lipid particle. fatty-acid--CoA ligase (n-C18:2), encoded by FAA1 [rt2799].
- ATP + coenzyme A + linoleate → AMP + linoleoyl-CoA + diphosphate in the endoplasmic reticulum membrane. fatty-acid--CoA ligase (n-C18:2), encoded by FAA1 [rt2799].
- H2O + linoleoyl-CoA → coenzyme A + H+ + linoleate in the cytoplasm. acyl-CoA thioesterase (n-18:2) (EC 3.1.2.2), encoded by rt4680 or rt0088.
- ATP + coenzyme A + alpha-linolenate → AMP + alpha-linolenoyl-CoA + diphosphate in the lipid particle. fatty-acid--CoA ligase (n-C18:3), encoded by FAA1 [rt2799].
- ATP + coenzyme A + alpha-linolenate → AMP + alpha-linolenoyl-CoA + diphosphate in the endoplasmic reticulum membrane. fatty-acid--CoA ligase (n-C18:3), encoded by FAA1 [rt2799].
- H2O + alpha-linolenoyl-CoA → coenzyme A + H+ + alpha-linolenate in the cytoplasm. acyl-CoA thioesterase (n-18:3) (EC 3.1.2.2), encoded by rt4680 or rt0088.
- 3-nonaprenyl-4-hydroxybenzoic acid + 0.5 oxygen → 3-nonaprenyl-4,5-dihydroxybenzoic acid in the mitochondrion. 3-nonaprenyl-4,5-dihydroxybenzoate hydroxylase, encoded by COQ6 [rt7829].
- 3-nonaprenyl-4,5-dihydroxybenzoic acid + S-adenosyl-L-methionine → 3-nonaprenyl-4-hydroxy-5-methoxybenzoic acid + S-adenosyl-L-homocysteine + H+ in the mitochondrion. 3-nonaprenyl-4,5-dihydroxylate O-methyltransferase (EC 2.1.1.114), encoded by COQ3 [rt3097].
- 3-nonaprenyl-4-hydroxy-5-methoxybenzoic acid + H+ → 2-nonaprenyl-6-methoxyphenol + carbon dioxide in the mitochondrion. 3-nonaprenyl-4-hydroxy-5-methoxybenzoate carboxy-lyase (EC 4.1.1.-), encoded by unknown gene.
- 2-nonaprenyl-6-methoxyphenol + oxygen → demethoxy-demethyl-coenzyme Q9 + H2O in the mitochondrion. 2-nonaprenyl-6-methoxyphenol monooxygenase (EC 1.14.13.-), encoded by COQ6 [rt7829].
- S-adenosyl-L-methionine + demethoxy-demethyl-coenzyme Q9 → S-adenosyl-L-homocysteine + demethoxy-coenzyme Q9 + H+ in the mitochondrion. 2-nonaprenyl-6-methoxy-1,4-benzoquinone methyltransferase (EC 2.1.1.201), encoded by COQ5 [rt1845] or (COQ5 [rt1845] and COQ8 [rt2265]).
- demethoxy-coenzyme Q9 + H+ + NADH + oxygen → demethyl-coenzyme Q9 + H2O + NAD in the mitochondrion. quinone oxidoreductase (EC 1.14.99.60), encoded by CAT5 [rt7669].
- ATP + H2O → ADP + H+ + phosphate in the cytoplasm. ATP maintenance requirement (EC 3.6.1.15, 3.6.1.3, 3.6.1.5), no gene assigned.
- H2O + Inositol phosphomannosylinositol phosphoceramide → Ceramide + H+ + mannose-(1D-myo-inositol 1-phosphate)2 in the endoplasmic reticulum. Phospholipase C (MIP2C) (EC 3.1.4.-), encoded by ISC1 [rt7489].